Target: Androgen receptor
Class: nuclear hormone receptor
Family: 3C. 3-Ketosteroid receptors
Genes: human AR; mouse Ar; rat Ar

Ligands:
Endogenous: testosterone (agonist, selective; pIC50 7.8; rat; PMID 14565775)
Endogenous: dihydrotestosterone (agonist, selective; pIC50 8.7; rat; PMID 14565775)
Endogenous: dihydrotestosterone (agonist; pKd 9.3; human; PMID 2911578)
Approved drug: danazol (agonist, non-selective; pKi 8.0; rat; PMID 7355922)
Approved drug: dromostanolone propionate (agonist, selective; human)
Approved drug: ethylestrenol (agonist, non-selective; human)
Approved drug: fluoxymesterone (agonist, selective; pKi 8.2; human; PMID 17439112)
Approved drug: nandrolone (agonist, non-selective; human)
Approved drug: stanozolol (agonist; pIC50 7.7; rat)
Approved drug: testosterone propionate (agonist, selective; pKi 9.6; human; PMID 17574413)
Approved drug: apalutamide (antagonist; pIC50 6.9; human; PMID 20218717)
Approved drug: apalutamide (antagonist; pIC50 6.7; human; PMID 26137992)
Approved drug: apalutamide (antagonist; pKi 7.0; rat; PMID 26137992)
Approved drug: bicalutamide (antagonist; pIC50 6.0; human; PMID 20218717)
Approved drug: bicalutamide (antagonist, selective; pKi 7.7; human; PMID 16420057)
Approved drug: clascoterone (antagonist, selective; pKi 7.4; human)
Approved drug: cyproterone acetate (antagonist, non-selective; pKi 7.8; human; PMID 9484511)
Approved drug: darolutamide (antagonist; pIC50 7.6; human; PMID 26137992)
Approved drug: darolutamide (antagonist; pKi 8.0; rat; PMID 26137992)
Approved drug: deutenzalutamide (antagonist; pIC50 7.4; human; PMID 19359544)
Approved drug: enzalutamide (antagonist, selective; pIC50 7.4; human; PMID 19359544)
Approved drug: enzalutamide (antagonist; pIC50 6.7; human; PMID 26137992)
Approved drug: enzalutamide (antagonist; pKi 7.1; rat; PMID 26137992)
Approved drug: flutamide (antagonist, selective; pKi 5.4; human; Displacement of 3[H] testosterone from wild-type androgen receptors; PMID 18571420)
Approved drug: mifepristone (antagonist; pKi 9.2; human; PMID 15293993)
Approved drug: nilutamide (antagonist, selective; pIC50 7.1-7.1; human; PMID 9111629)
GSK2881078 (agonist, selective; pEC50 8.4; human; PMID 30825507)
[3H]dihydrotestosterone (agonist, selective; human)
[3H]methyltrienolone (agonist, selective; human)
[3H]mibolerone (agonist; human)
andarine (agonist; pKi 8.4; human; PMID 19432422)
androstenedione (agonist, selective; pIC50 8.6; rat; PMID 14565775)
methyltestosterone (agonist, full agonist, non-selective; pEC50 9.7; human; Androgen receptor promoter activity in luciferase reporter assay; PMID 24177288)
methyltrienolone (agonist, selective; pEC50 5.0; human; PMID 10076535)
methyltrienolone (agonist, selective; pIC50 8.5; rat; PMID 14565775)
mibolerone (agonist, selective; pIC50 8.8; rat; PMID 14565775)
mibolerone (agonist, selective; pIC50 9.0; human; PMID 10852459)
ARD-266 (antagonist; human; PMID 31804827)
ARD-69 (antagonist; pIC50 7.2; human; PMID 21936524)
JNJ-63576253 (antagonist; pIC50 7.3; human; PMID 33470111)
JNJ-63576253 (antagonist; pIC50 7.4; human; PMID 33470111)
PF-03882845 (antagonist; pIC50 5.1; human; PMID 24738581)
PF0998425 (antagonist, selective; pIC50 7.1-7.5; human; PMID 18921992)
bisphenol A (antagonist; pIC50 5.2; human; PMID 23768907)
galeterone (antagonist, selective; pIC50 6.4; human; PMID 15828836)
hydroxyflutamide (antagonist, selective; pEC50 6.6; human; PMID 10076535)
pruxelutamide (antagonist; pIC50 7.5; human; PMID 32460179)
GDC-2992 (binding; human; PROTAC degrader)
dezandrodeg (binding; human; PROTAC degrader; PMID 40788283)

Rank order of potency: dihydrotestosterone > testosterone (Human)
Rank order of potency: dihydrotestosterone > testosterone (Rat)